PTM Regulation of YAP in Obesity‐Driven Chemoresistance and the Impact of Retatrutide in TNBC
Pharmacological Dissection Identifies Retatrutide Overcomes the Therapeutic Barrier of Obese TNBC Treatments through Suppressing the Interplay between Glycosylation and Ubiquitylation of YAP. Xin Cui, et al. Adv Sci (Weinh). 2025 Mar;12(11). PMC11923992, F8

PTM Regulation of YAP in Obesity‐Driven Chemoresistance and the Impact of Retatrutide in TNBC. Increased levels of glucose and glutamine in obese states enhance the activity of GFAT and subsequently the hexosamine biosynthesis pathway (HBP), leading to elevated UDP‐GlcNAc levels. Higher UDP‐GlcNAc levels boost the activity of O‐GlcNAc transferase (OGT), which facilitates the O‐GlcNAcylation of YAP. Enhanced O‐GlcNAcylation leads to reduced ubiquitylation of YAP, by facilitating the interactions with deubiquitinase EIF3H. Consequently, stabilized YAP accumulates and translocates to the nucleus, where it promotes gene transcription that supports tumorigenesis and chemoresistance. The metabolic weight loss drug Retatrutide alters the metabolic environment, reducing the levels of substrates necessary for YAP O‐GlcNAcylation. This reprogramming diminishes YAP's stabilization, thereby enhancing the sensitivity of tumor cells to chemotherapy

Automatic matches of the figure's words to Homo sapiens gene names (unchecked): GFPT1, GFPT2, EIF3H, OGT, EOGT, POMGNT1, POMGNT2, YAP1, TAFAZZIN, WWTR1
